Caption: HK (blue), histidine kinase; RR (beige), response regulator; H, conserved histidine residue; D, conserved aspartic acid residue.
Paper: Docking studies and molecular dynamics simulations of the binding characteristics of waldiomycin and its methyl ester analog to Staphylococcus aureus histidine kinase. Awwad Radwan, et al. PLoS One. 2020;15(6):e0234215. PMC7274439, F1
Pathway figure: Docking studies and molecular dynamics simulations of the binding characteristics of waldiomycin and its methyl ester analog to Staphylococcus aureus histidine kinase
